Reaction class: C5a-C6a:C2b+*-*+O6a:C8y+O5a-C8y+O6a
KEGG reaction class RC00757 (atom-type changes at the reaction centre, the different atoms and the matched atoms)

[Substrate-product pairs]
- Phthalate / 2-Hydroxy-6-oxo-6-(2-carboxyphenyl)-hexa-2,4-dienoate
- 5-Carboxyvanillic acid / 4-[2-(5-Carboxy-2-hydroxy-3-methoxyphenyl)-2-oxoethylidene]-2-hydroxy-2-pentenedioate
- 4-Chlorobenzoate / 2-Hydroxy-6-oxo-6-(4'-chlorophenyl)-hexa-2,4-dienoate
- Benzoate / 2-Hydroxy-6-oxo-6-phenylhexa-2,4-dienoate
- Salicylate / 2-Hydroxy-6-oxo-6-(2-hydroxyphenyl)-hexa-2,4-dienoate
- Anthranilate / 2-Hydroxy-6-oxo-(2'-aminophenyl)-hexa-2,4-dienoate

[Reactions]
- 2-Hydroxy-6-oxo-6-(2-carboxyphenyl)-hexa-2,4-dienoate + H2O <=> Phthalate + 2-Hydroxy-2,4-pentadienoate (R07802)
- 4-[2-(5-Carboxy-2-hydroxy-3-methoxyphenyl)-2-oxoethylidene]-2-hydroxy-2-pentenedioate + H2O <=> 5-Carboxyvanillic acid + 4-Methylene-2-oxoglutarate (R09277)
- 2-Hydroxy-6-oxo-6-(4'-chlorophenyl)-hexa-2,4-dienoate + H2O <=> 4-Chlorobenzoate + 2-Hydroxy-2,4-pentadienoate (R05359)
- 2-Hydroxy-6-oxo-6-phenylhexa-2,4-dienoate + H2O <=> Benzoate + 2-Hydroxy-2,4-pentadienoate (R02606)
- 2-Hydroxy-6-oxo-6-(2-hydroxyphenyl)-hexa-2,4-dienoate + H2O <=> Salicylate + 2-Hydroxy-2,4-pentadienoate (R05360)
- 2-Hydroxy-6-oxo-(2'-aminophenyl)-hexa-2,4-dienoate + H2O <=> 2-Hydroxy-2,4-pentadienoate + Anthranilate (R05365)

[Pathways]
- Dioxin degradation (rn00621)
- Polycyclic aromatic hydrocarbon degradation (rn00624)
- Aminobenzoate degradation (rn00627)
- Metabolic pathways (rn01100)
- Microbial metabolism in diverse environments (rn01120)
- Degradation of aromatic compounds (rn01220)

[Orthologs]
- 2,6-dioxo-6-phenylhexa-3-enoate hydrolase [EC:3.7.1.8] (K10222)
- 2-hydroxy-6-oxo-6-(2'-carboxyphenyl)-hexa-2,4-dienoate hydrolase [EC:3.7.1.-] (K14604)
- OH-DDVA meta-cleavage compound hydrolase (K15062)
- 2-hydroxy-6-oxo-6-(2'-aminophenyl)hexa-2,4-dienoate hydrolase [EC:3.7.1.13] (K15756)
- 2-hydroxy-6-oxo-6-(2-hydroxyphenoxy)-hexa-2,4-dienoate hydrolase [EC:3.7.1.-] (K22717)
